# beta-Santalol
KEGG compound C09720

## Properties
  Formula: C15H24O
  Exact mass: 220.1827
  Mol weight: 220.35

## Classification
  Lipids > PR  Prenol lipids > PR01 Isoprenoids > PR0103 C15 isoprenoids (sesquiterpenes) > PR010380 Campherenane and santalane sesquiterpenoids
  Phytochemical compounds > Terpenoids > Sesquiterpenoids (C15) > Others

## Cross-references
  CAS: 77-42-9
  PubChem: 11908
  ChEBI: 10441 195979
  LIPIDMAPS: LMPR0103800003
  KNApSAcK: C00003183
  J-GLOBAL: J152.192F
